Galactose metabolism in Thermotoga neapolitana

Class: Carbohydrate metabolism

Member: Galactokinase, gene galK, UniProt O85253, EC 2.7.1.6
  alpha-D-galactose + ATP = alpha-D-galactose 1-phosphate + ADP + H(+) [RHEA:13553]
  Location: Cytoplasm
  Function: Catalyzes the transfer of the gamma-phosphate of ATP to D-galactose to form alpha-D-galactose-1-phosphate (Gal-1-P).
  Evidence for the pathway: by sequence model
